Organisms with evidence: Rubrivivax gelatinosus, Myxococcus xanthus, Neurospora crassa, Streptomyces griseus, Phaffia rhodozyma, Picosynechococcus sp. PCC 7002, Arabidopsis thaliana, Brevibacterium linens, Chlorobaculum tepidum, Oryza sativa Japonica Group, Candidatus Thiodictyon syntrophicum str. Cad16, Chlorobium phaeobacteroides DSM 266, Narcissus pseudonarcissus, Pantoea ananatis, Solanum lycopersicum
Source: MetaCyc
The source copy stores no step order; order and directions below are inferred from shared metabolites.

Reactions in order:
1. all-trans neurosporene + an oxidized unknown electron carrier => all-trans-lycopene + a reduced unknown electron carrier
   enzyme: neurosporene desaturase [Rubrivivax gelatinosus], encoded by crtI (Q9JP98)
   enzyme: neurosporene desaturase [Myxococcus xanthus], encoded by crtIb (Q02861)
   enzyme: all-trans-neurosporene desaturase [Neurospora crassa], encoded by al-1 (NCU00552)
2. all-trans-lycopene => γ-carotene (EC 5.5.1.19)
   enzyme: lycopene β-cyclase [Streptomyces griseus], encoded by crtY (Q9EXK5)
   enzyme: lycopene β-cyclase [Xanthophyllomyces dendrorhous], encoded by crtYB (Q7Z859)
   enzyme: lycopene β-cyclase [Synechococcus sp. PCC 7002], encoded by cruA (A5A545)
   enzyme: lycopene β-cyclase [Arabidopsis thaliana], encoded by LYC (At3g10230); located in plastid
   enzyme: lycopene β-cyclase [Brevibacterium linens], encoded by crtYd (Q9KK79) + crtYc (Q9KK78)
   enzyme: lycopene β-monocyclase [Chlorobaculum tepidum], encoded by cruA (Q8KF75)
   enzyme: lycopene β-cyclase [Oryza sativa], encoded by LYCb (Q6YUU2); cofactors: FADH2
   enzyme: lycopene β-cyclase [Candidatus Thiodictyon syntrophicum str. Cad16], encoded by crtY (G3G010)
   enzyme: lycopen β-monocyclase [Chlorobium phaeobacteroides DSM 266], encoded by cruA (A1BDQ4)
   enzyme: lycopene β cyclase [Narcissus pseudonarcissus], encoded by LCY1 (Q40424)
   enzyme: lycopene β-cyclase [Pantoea ananatis], encoded by crtY (P21687)
   enzyme: lycopene β- cyclase [Solanum lycopersicum], encoded by CrtL-b (Q43503)
3. γ-carotene + H2O => 1'-hydroxy-γ-carotene (EC 4.2.1.131)
   enzyme: γ-carotene 1,2-hydratase [Candidatus Thiodictyon syntrophicum str. Cad16], encoded by crtC (G5CKL3)
   enzyme: γ-carotene 1,2-hydratase [Chlorobaculum tepidum], encoded by crtC (CT0301)
4. 1'-hydroxy-γ-carotene => 1'-hydroxy-1',2'-dihydro-β,ψ-caroten-4'-one
   enzyme: 1'-hydroxy-γ-carotene C-4' ketolase [Candidatus Thiodictyon syntrophicum str. Cad16], encoded by cruO (G5CKL5)
5. S-adenosyl-L-methionine + 1'-hydroxy-1',2'-dihydro-β,ψ-caroten-4'-one => thiothece-474 + S-adenosyl-L-homocysteine + H+ (EC 2.1.1.-)
   enzyme: 1'-hydroxy-1',2'-dihydro-β,ψ-caroten-4'-one O-methyltransferase [Candidatus Thiodictyon syntrophicum str. Cad16], encoded by crtF (G5CKL6)
6. thiothece-474 + 2 oxidized unknown electron carrier => okenone + 2 reduced unknown electron carrier (EC 1.3.99.40)
   enzyme: thiothece-474 desaturase / methyltransferase [Candidatus Thiodictyon syntrophicum str. Cad16], encoded by crtU (G3G009)

Genes (16): crtI, crtIb, al-1, crtY, crtYB, cruA, LYC, crtYd, crtYc, LYCb, LCY1, CrtL-b, crtC, cruO, crtF, crtU

The pathway described above is: okenone biosynthesis

Identifier: PWY-7591
Pathway class: C40 Carotenoid Biosynthesis
Expected taxonomic range: Chromatiaceae
Key reactions: γ-carotene desaturasemethyltransferase; lycopene beta-cyclase
